Indispensable role of mitochondria in maintaining the therapeutic potential of curcumin in acute kidney injury
Indispensable role of mitochondria in maintaining the therapeutic potential of curcumin in acute kidney injury. Ling Li, et al. J Cell Mol Med. 2021 Oct;25(20):9863-9877. PMC8505835, F9

The proposed findings of this study. CUR exerts multiple benefits in AKI, including its antioxidant (induction of NRF2/HO‐1 pathway and SOD2 deacetylation), anti‐inflammatory (inhibition of NFκB activation and cytokine release) and mitochondrial protective (reduction in mtROS and mitochondrial fragmentation, increase in biogenesis and ATP synthesis) effects. However, mitochondrial disruption by ETC inhibitors or siTFAM markedly reduced the antioxidant and anti‐inflammatory potential of CUR. This study indicates that mitochondrial damage is a driver of AKI and that the therapeutic role of CUR in AKI is primarily dependent on mitochondrial pathways

Automatic matches of the figure's words to Homo sapiens gene names (unchecked): GABPA, NFE2L2, HMOX1, ATP8A2, RELA, SYT1, GORASP1, WNK1, NFKB1, RELB, REL, NFKB2
